Automatic matches of the figure's words to Homo sapiens gene names (unchecked): STING1, ASPRV1, IL1A, CXCL8, IL6, NFKB1, CDKN2A, H3P10, IGFBP5, RARA, RAB40B, RARB, RARG, RXRA, RXRB, RXRG

Caption: Mechanisms of paracrine senescence mediated by SASP in senescent cells. In senescent cells, mitochondrial damage leads to mtDNA leakage into the cytosol, activating the cGAS-STING pathway and subsequently upregulating the expression of senescence-associated secretory phenotype (SASP) genes in the nucleus. Secreted SASP factors (e.g., IL-1α, IL-6, and IL-8) bind to membrane receptors on neighboring cells, activating signaling pathways such as JAK-STAT3 and NF-κB. Meanwhile, other SASP components like IGFBP5 enter the nucleus via caveolin-dependent endocytosis, where they interact with the RAR/RXR heterodimer to regulate the transcription of senescence-related genes. Additionally, extracellular vesicles (EVs) serve as critical delivery vehicles, carrying SASP components, telomeric DNA fragments, and miRNAs. These EVs are internalized by recipient cells through receptor binding or endocytosis, promoting increased SA-β-gal activity, elevated p16 expression, and accumulation of SASP markers. Together, these mechanisms synergistically amplify senescence signals through paracrine pathways, ultimately driving the propagation of the senescent phenotype in neighboring cells
Paper: The cGAS-STING pathway in senescence and aging-related diseases: mechanisms and therapeutic opportunities. Shiqing Tan, et al. Cell Commun Signal. 2026;24(NA). PMC13170000, F2
Pathway figure: Paracrine senescence mediated by SASP in senescent cells
